Neutrophil Extracellular Traps in Cardiovascular and Aortic Disease: A Narrative Review on Molecular Mechanisms and Therapeutic Targeting
Neutrophil Extracellular Traps in Cardiovascular and Aortic Disease: A Narrative Review on Molecular Mechanisms and Therapeutic Targeting. Nahla Ibrahim, et al. Int J Mol Sci. 2024 Apr;25(7):3983. PMC11012109, F2

Summary of pathomechanisms of NETs in abdominal aortic aneurysms. Histones can induce smooth muscle cell (SMC) apoptosis through p38/JNK pathway activation [] or trigger SMC ferroptosis by PI3K/AKT inhibition []. NET interference with the Hippo-YAP pathway contributes to SMC transdifferentiation from a contractile to a synthetic phenotype with an associated pro-inflammatory secretion profile []. Proteases promote plasmacytoid dendritic cell (pDC) activation and the release of IFN-α, leading to inflammation []. Myeloperoxidase (MPO) and reactive oxygen species (ROS) exacerbate inflammation and oxidative stress and further ECM and elastin degradation, which is mainly driven by neutrophil-derived proteases.

Possible Homo sapiens genes, matched automatically to the figure's text: APP, AAAS, AAA1, CRK, MAPK14, MAPK1, AIMP2, GRAP2, AHSA1, POLDIP2, MAPK11, MAPK12, MAPK13, MAPK8, MAPK9, MAPK10, DYM, ERVK-8, ERVK-10, ERVK-9, ERVK-21, ERVK-18, ERVK-25, ERVK-24, ERVK-19, ACTA1, ACTA2, ACTB, ACTC1, ACTG1, ACTG2, YAP1, MPO, H1-0, H1-1, H1-2, H1-3, H1-4, H1-5, H1-6, H1-7, H1-8, H1-10, H2AB1, H2AJ, H2AZ2, H2AX, MACROH2A1, MACROH2A2, H2AZ1, H2AC1, H2AC6, H2AC7, H2AC12, H2AC14, H2AC21, H2AC20, H2AC25, H2BC1, H2BC3, H2BC5, H2BC9, H2BC11, H2BC12, H2BC13, H2BC14, H2BC15, H2BC17, H2BC18, H2BC19P, H2BC20P, H2BC21, H2BC26, H2BC12L, H2BW2, H2BW1, H3-4, H3-5, H4C7, PDC, PNKD, IFNA1, CXCL10, CXCL11, CXCL12, CXCL13, CXCL14, CXCL9, PF4, CXCL1, CXCL2, CXCL3, CXCL5, CXCL6, CXCL8, PPBP
